Lipoid congenital adrenal hyperplasia
Organism: Homo sapiens
Source: DisGeNet, disease

Members (2):
- CYP11A1, STAR